# LITAF
Organism: Homo sapiens
Identifier: Q99732
Protein name: Lipopolysaccharide-induced tumor necrosis factor-alpha factor

Regulation collected from pathway and interaction resources:
Signalling regulators without a cited paper, each activates LITAF: LRBA [Wang]
Signalling regulators without a cited paper, each inhibits LITAF: SLPI [Wang]
TP53 (Cellular tumor antigen p53) induces transcription of LITAF [ExTRI, GEREDB, PAZAR, ReMap, RegNetwork, TFactS, TRED, DoRothEA confidence A; PMID 10321740, 15197774, 17283168, 21836606]
BCL6 (B-cell lymphoma 6 protein) represses transcription of LITAF [ExTRI, ReMap, SIGNOR, TRRUST, DoRothEA confidence A; PMID 23795761]
FOXP3 (Forkhead box protein P3) regulates transcription of LITAF [HTRIdb; PMID 20554955]
Binding partners, no direction known: BAG3 [HuRI, IntAct; PMID 25416956, 31515488, 32296183]; CALCOCO2 [HINT, IntAct; PMID 25910212, 25416956]; COMT [HPRD, SPIKE; PMID 16169070]; HGS [HINT, IntAct; PMID 25910212, 25416956, 31515488]; HIP1 [HuRI, IntAct; PMID 32296183, 32814053]; HPCAL1 [HuRI, IntAct; PMID 32296183]; HPCAL4 [HINT, HuRI, IntAct; PMID 33961781, 32296183]; NEDD4 [BioGRID, HINT, HPRD, IntAct; PMID 27927196, 16118794, 33961781, 11042109]; RADIL [HPRD, SPIKE; PMID 16169070]; RASSF3 [HINT, HuRI, IntAct; PMID 33961781, 32296183]; REEP6 [HINT, HuRI, IntAct; PMID 25910212, 25416956, 31515488]; STAM2 [HINT, HuRI, IntAct; PMID 25910212, 25416956, 31515488, 32296183]; STAT6 [InnateDB, Lit-BM-17; PMID 15793005]; UBQLN1 [HINT, IntAct; PMID 25910212, 25416956]; WWOX [HINT, HuRI, IntAct, Lit-BM-17; PMID 15064722]

Intercellular roles and location: intracellular, plasma membrane, transmembrane